Organism: Escherichia coli K-12 MG1655
Source: ECMDB

Reactions of these enzymes among the pathway's metabolites:
1. L-ribulose 5-phosphate => Xylulose 5-phosphate; enzyme: L-ribulose-5-phosphate 4-epimerase ulaF (ulaF)
2. L-Threo-2-pentulose + Adenosine triphosphate => Xylulose 5-phosphate + Adenosine diphosphate + ADP; enzyme: L-xylulose/3-keto-L-gulonate kinase (lyx)
3. L-Threo-2-pentulose + Adenosine triphosphate => Xylulose 5-phosphate + Adenosine diphosphate; enzyme: L-xylulose/3-keto-L-gulonate kinase (lyx)
4. L-Ribulose 5-phosphate => L-Xylulose 5-phosphate (PMID 22102590); enzyme: predicted L-xylulose 5-phosphate 3-epimerase (yiaR)

Proteins:
L-rhamnose isomerase (rhaA, b3903, P32170); L-rhamnose-proton symporter (rhaT, b3907, P27125); L-ribulose-5-phosphate 4-epimerase ulaF (ulaF, b4198, P39306); L-xylulose/3-keto-L-gulonate kinase (lyx, b3580, P37677); predicted L-xylulose 5-phosphate 3-epimerase (yiaR, b3582, P37679)

Metabolites:
L-ribulose 5-phosphate; ADP; Adenosine triphosphate; Hydrogen ion; L-Threo-2-pentulose; L-Xylulose 5-phosphate; Xylulose 5-phosphate

Pathway: L-lyxose Degradation (PW002100)